glycolate:NADP+ oxidoreductase
KEGG reaction R00465

## Equation
Glycolate + NADP+ <=> Glyoxylate + NADPH + H+

## Compounds
- NADPH (C00005, C21H30N7O17P3)
- NADP+ (C00006, C21H29N7O17P3)
- Glyoxylate (C00048, C2H2O3)
- H+ (C00080, H)
- Glycolate (C00160, C2H4O3)

## Substrate-product pairs
- NADPH / NADP+ (RC00001)
- Glyoxylate / Glycolate (RC00042)

## Pathways
- Glyoxylate and dicarboxylate metabolism (map00630)
- Metabolic pathways (map01100)
- Microbial metabolism in diverse environments (map01120)

## Enzymes
- glyoxylate reductase (NADP+) (EC 1.1.1.79)

## Orthologs
- glyoxylate/hydroxypyruvate reductase (GRHPR, K00049): human GRHPR
- glyoxylate/hydroxypyruvate/2-ketogluconate reductase (ghrB, K00090): E. coli ghrB
- glyoxylate/hydroxypyruvate reductase (ghrA, K12972): E. coli ghrA
- glyoxylate/hydroxypyruvate reductase (HPR2_3, K15919): Arabidopsis HPR3, AT1G79870
- glyoxylate/succinic semialdehyde reductase (GLYR, K18121): Arabidopsis GLYR2, GLYR1

## Cross-references
- RHEA: 10995
